Pathway: biotin biosynthesis
Organism: Flavobacterium johnsoniae (strain ATCC 17061 / DSM 2064 / JCM 8514 / BCRC 14874 / CCUG 350202 / NBRC 14942 / NCIMB 11054 / UW101) (Cytophaga johnsonae)

Class: Cofactor biosynthesis

Sub-pathway: biotin from 7,8-diaminononanoate
Step 2 of 2: Biotin synthase, gene bioB (Fjoh_0801), UniProt A5FLT1, EC 2.8.1.6
  (4R,5S)-dethiobiotin + (sulfur carrier)-SH + 2 reduced [2Fe-2S]-[ferredoxin] + 2 S-adenosyl-L-methionine = (sulfur carrier)-H + biotin + 2 5'-deoxyadenosine + 2 L-methionine + 2 oxidized [2Fe-2S]-[ferredoxin] [RHEA:22060]
  Cofactors: [4Fe-4S] cluster, [2Fe-2S] cluster
  Evidence for the pathway: by sequence model
